# S-adenosyl-L-methionine:4-hydroxy-2,2'-bipyrrole-5-carbaldehyde 4-O-methyltransferase
KEGG reaction R11670

## Equation
4-Hydroxy-2,2'-bipyrrole-5-carbaldehyde + S-Adenosyl-L-methionine <=> 4-Methoxy-2,2'-bipyrrole-5-carbaldehyde + S-Adenosyl-L-homocysteine

## Compounds
* S-Adenosyl-L-methionine (C00019, C15H22N6O5S)
* S-Adenosyl-L-homocysteine (C00021, C14H20N6O5S)
* 4-Hydroxy-2,2'-bipyrrole-5-carbaldehyde (C21569, C9H8N2O2)
* 4-Methoxy-2,2'-bipyrrole-5-carbaldehyde (C21570, C10H10N2O2)

## Substrate-product pairs
* 4-Hydroxy-2,2'-bipyrrole-5-carbaldehyde / 4-Methoxy-2,2'-bipyrrole-5-carbaldehyde (RC00392)

## Pathways
* Prodigiosin biosynthesis (map00333)
* Metabolic pathways (map01100)
* Biosynthesis of secondary metabolites (map01110)

## Modules
* Prodigiosin biosynthesis, L-proline => prodigiosin (M00837)
* Undecylprodigiosin biosynthesis, L-proline => undecylprodigiosin (M00838)

## Enzymes
* (EC 2.1.1.-)

## Orthologs
* 4-hydroxy-2,2'-bipyrrole-5-carbaldehyde O-methyltransferase (pigF, K21786)
* 4-hydroxy-2,2'-bipyrrole-5-carbaldehyde O-methyltransferase (redI, K27675)

## References
* Williamson NR et al. Biosynthesis of the red antibiotic, prodigiosin, in Serratia: identification of a novel 2-methyl-3-n-amyl-pyrrole (MAP) assembly pathway, definition of the terminal condensing enzyme, and implications for undecylprodigiosin biosynthesis in Streptomyces. Mol Microbiol 56:971-89 (2005) PMID:15853884
